Ligand: Pf4
Organism: Mus musculus
Protein name: Platelet factor 4

Receptors in cell-cell communication lists:
1. Cxcr3 (C-X-C chemokine receptor type 3): listed by Baccin 2020, Cain 2020, CellChatDB v2, CellTalkDB, Ding 2016, LIANA mouse consensus, NicheNet v1, OmniPath ligrecextra, Skelly 2018, Yuzwa 2016; CXCL signalling; secreted signaling; KEGG: mmu04060; predicted; stimulation; Chemokine; secreted ligand; curators' verdict: not expressed; PMID 19152649, 18248618, 27512119, 10699158, 24218476, 12782716, 21655676, 28859966, 22633458
2. Thbd (Thrombomodulin): listed by Baccin 2020, Cain 2020, CellTalkDB, LIANA mouse consensus, NicheNet v1, OmniPath ligrecextra, Skelly 2018, Yuzwa 2016; stimulation; Chemokine; secreted ligand; curators' verdict: not expressed; PMID 9395524
3. Ldlr (Low-density lipoprotein receptor): listed by Baccin 2020, Cain 2020, LIANA mouse consensus, NicheNet v1, OmniPath ligrecextra, Skelly 2018, Yuzwa 2016; stimulation; Chemokine; secreted ligand; curators' verdict: not expressed; PMID 11986215
4. Procr (Endothelial protein C receptor): listed by Baccin 2020, Cain 2020, CellTalkDB, LIANA mouse consensus, NicheNet v1, OmniPath ligrecextra, Skelly 2018; stimulation; Chemokine; secreted ligand; curators' verdict: not expressed; PMID 9395524
5. Fgfr2 (Fibroblast growth factor receptor 2): listed by Baccin 2020, Cain 2020, CellTalkDB, LIANA mouse consensus, NicheNet v1, Skelly 2018; Chemokine; secreted ligand; curators' verdict: not expressed; PMID 9558385
6. Sdc2 (Syndecan-2): listed by Baccin 2020, Cain 2020, LIANA mouse consensus, NicheNet v1, OmniPath ligrecextra, Skelly 2018; predicted; Chemokine; secreted ligand; curators' verdict: not expressed; PMID 7524669
7. Adra2a (Alpha-2A adrenergic receptor): listed by LIANA mouse consensus, NicheNet v1, OmniPath ligrecextra; predicted; PMID 32196115
8. Ccr1 (C-C chemokine receptor type 1): listed by CellTalkDB, ConnectomeDB2025, NicheNet v1; inferred from the human pair; predicted; PMID 29930254
9. Lrp1 (Prolow-density lipoprotein receptor-related protein 1): listed by CellTalkDB, ConnectomeDB2025, LIANA mouse consensus; PMID 20806113, 19605848
10. Mtnr1a (Melatonin receptor type 1A): listed by LIANA mouse consensus, NicheNet v1, OmniPath ligrecextra; predicted; PMID 32196115
11. Ackr1 (Atypical chemokine receptor 1): listed by NicheNet v1, Yuzwa 2016; predicted
12. Grm7 (Metabotropic glutamate receptor 7): listed by LIANA mouse consensus, NicheNet v1; predicted
13. Ackr3 (Atypical chemokine receptor 3): listed by NicheNet v1; predicted
14. Adora1 (Adenosine receptor A1): listed by NicheNet v1; predicted
15. Adora3 (Adenosine receptor A3): listed by NicheNet v1; predicted
16. Adra2b (Alpha-2B adrenergic receptor): listed by NicheNet v1; predicted
17. Adra2c (Alpha-2C adrenergic receptor): listed by NicheNet v1; predicted
18. Agtr2 (Type-2 angiotensin II receptor): listed by NicheNet v1; predicted
19. Aplnr (Apelin receptor): listed by NicheNet v1; predicted
20. Bdkrb1 (B1 bradykinin receptor): listed by NicheNet v1; predicted
21. Bdkrb2 (B2 bradykinin receptor): listed by NicheNet v1; predicted
22. C3ar1 (C3a anaphylatoxin chemotactic receptor): listed by NicheNet v1; predicted
23. C5ar1 (C5a anaphylatoxin chemotactic receptor 1): listed by NicheNet v1; predicted
24. Casr (Extracellular calcium-sensing receptor): listed by NicheNet v1; predicted
25. Ccr10 (C-C chemokine receptor type 10): listed by NicheNet v1; predicted
26. Ccr2 (C-C chemokine receptor type 2): listed by NicheNet v1; predicted
27. Ccr3 (Probable C-C chemokine receptor type 3): listed by NicheNet v1; predicted
28. Ccr4 (C-C chemokine receptor type 4): listed by NicheNet v1; predicted
29. Ccr5 (C-C chemokine receptor type 5): listed by NicheNet v1; predicted
30. Ccr6 (C-C chemokine receptor type 6): listed by NicheNet v1; predicted
31. Ccr7 (C-C chemokine receptor type 7): listed by NicheNet v1; predicted
32. Ccr8 (C-C chemokine receptor type 8): listed by NicheNet v1; predicted
33. Ccr9 (C-C chemokine receptor type 9): listed by NicheNet v1; predicted
34. Chrm2 (Muscarinic acetylcholine receptor M2): listed by NicheNet v1; predicted
35. Chrm4 (Muscarinic acetylcholine receptor M4): listed by NicheNet v1; predicted
36. Cnr1 (Cannabinoid receptor 1): listed by NicheNet v1; predicted
37. Cnr2 (Cannabinoid receptor 2): listed by NicheNet v1; predicted
38. Cxcr1 (C-X-C chemokine receptor type 1): listed by NicheNet v1; predicted
39. Cxcr2 (C-X-C chemokine receptor type 2): listed by NicheNet v1; predicted
40. Cxcr4 (C-X-C chemokine receptor type 4): listed by NicheNet v1; predicted
41. Cxcr5 (C-X-C chemokine receptor type 5): listed by NicheNet v1; predicted
42. Cxcr6 (C-X-C chemokine receptor type 6): listed by NicheNet v1; predicted
43. Drd2 (Dopamine receptor D2): listed by NicheNet v1; predicted
44. Drd3 (Dopamine receptor D3): listed by NicheNet v1; predicted
45. Drd4 (Dopamine receptor D4): listed by NicheNet v1; predicted
46. E9QK53: listed by OmniPath ligrecextra; stimulation; PMID 9558385
47. Fpr1 (N-formyl peptide receptor 1): listed by NicheNet v1; predicted
48. Fpr2 (Formyl peptide receptor 2): listed by NicheNet v1; predicted
49. G5E8D5: listed by OmniPath ligrecextra; PMID 32196115
50. Gabbr1 (Gamma-aminobutyric acid type B receptor subunit 1): listed by NicheNet v1; predicted
51. Gabbr2 (Gamma-aminobutyric acid type B receptor subunit 2): listed by NicheNet v1; predicted
52. Galr1 (Galanin receptor type 1): listed by NicheNet v1; predicted
53. Galr2 (Galanin receptor type 2): listed by NicheNet v1; predicted
54. Galr3 (Galanin receptor type 3): listed by NicheNet v1; predicted
55. Gper1 (G protein-coupled estrogen receptor 1): listed by NicheNet v1; predicted
56. Gpr17 (Uracil nucleotide/cysteinyl leukotriene receptor): listed by NicheNet v1; predicted
57. Gpr18 (N-arachidonyl glycine receptor): listed by NicheNet v1; predicted
58. Gpr55 (G protein-coupled receptor 55): listed by NicheNet v1; predicted
59. Grm2 (Metabotropic glutamate receptor 2): listed by NicheNet v1; predicted
60. Grm3 (Metabotropic glutamate receptor 3): listed by NicheNet v1; predicted
61. Grm4 (Metabotropic glutamate receptor 4): listed by NicheNet v1; predicted
62. Grm6 (Metabotropic glutamate receptor 6): listed by NicheNet v1; predicted
63. Grm8 (Metabotropic glutamate receptor 8): listed by NicheNet v1; predicted
64. Hcar1 (Hydroxycarboxylic acid receptor 1): listed by NicheNet v1; predicted
65. Hcar2 (Hydroxycarboxylic acid receptor 2): listed by NicheNet v1; predicted
66. Hrh3 (Histamine H3 receptor): listed by NicheNet v1; predicted
67. Hrh4 (Histamine H4 receptor): listed by NicheNet v1; predicted
68. Htr1a (5-hydroxytryptamine receptor 1A): listed by NicheNet v1; predicted
69. Htr1b (5-hydroxytryptamine receptor 1B): listed by NicheNet v1; predicted
70. Htr1d (5-hydroxytryptamine receptor 1D): listed by NicheNet v1; predicted
71. Htr1f (5-hydroxytryptamine receptor 1F): listed by NicheNet v1; predicted
72. Htr5a (5-hydroxytryptamine receptor 5A): listed by NicheNet v1; predicted
73. Lpar1 (Lysophosphatidic acid receptor 1): listed by NicheNet v1; predicted
74. Lpar2 (Lysophosphatidic acid receptor 2): listed by NicheNet v1; predicted
75. Lpar3 (Lysophosphatidic acid receptor 3): listed by NicheNet v1; predicted
76. Lpar5 (Lysophosphatidic acid receptor 5): listed by NicheNet v1; predicted
77. Mchr1 (Melanin-concentrating hormone receptor 1): listed by NicheNet v1; predicted
78. Mtnr1b (Melatonin receptor type 1B): listed by NicheNet v1; predicted
79. Nmur1 (Neuromedin-U receptor 1): listed by NicheNet v1; predicted
80. Nmur2 (Neuromedin-U receptor 2): listed by NicheNet v1; predicted
81. Npbwr1 (Neuropeptides B/W receptor type 1): listed by NicheNet v1; predicted
82. Npy1r (Neuropeptide Y receptor type 1): listed by NicheNet v1; predicted
83. Npy2r (Neuropeptide Y receptor type 2): listed by NicheNet v1; predicted
84. Npy4r (Neuropeptide Y receptor type 4): listed by NicheNet v1; predicted
85. Npy5r (Neuropeptide Y receptor type 5): listed by NicheNet v1; predicted
86. Oprd1 (Delta-type opioid receptor): listed by NicheNet v1; predicted
87. Oprk1 (Kappa-type opioid receptor): listed by NicheNet v1; predicted
88. Oprl1 (Nociceptin receptor): listed by NicheNet v1; predicted
89. Oprm1 (Mu-type opioid receptor): listed by NicheNet v1; predicted
90. Oxgr1 (2-oxoglutarate receptor 1): listed by NicheNet v1; predicted
91. P2ry12 (P2Y purinoceptor 12): listed by NicheNet v1; predicted
92. P2ry13 (P2Y purinoceptor 13): listed by NicheNet v1; predicted
93. P2ry14 (P2Y purinoceptor 14): listed by NicheNet v1; predicted
94. P2ry4 (P2Y purinoceptor 4): listed by NicheNet v1; predicted
95. Proc (Vitamin K-dependent protein C): listed by Ding 2016
96. Ptgdr2 (Prostaglandin D2 receptor 2): listed by NicheNet v1; predicted
97. Ptger3 (Prostaglandin E2 receptor EP3 subtype): listed by NicheNet v1; predicted
98. Rxfp3 (Relaxin-3 receptor 1): listed by NicheNet v1; predicted
99. Rxfp4 (Relaxin-3 receptor 2): listed by NicheNet v1; predicted
100. S1pr1 (Sphingosine 1-phosphate receptor 1): listed by NicheNet v1; predicted
101. S1pr2 (Sphingosine 1-phosphate receptor 2): listed by NicheNet v1; predicted
102. S1pr3 (Sphingosine 1-phosphate receptor 3): listed by NicheNet v1; predicted
103. S1pr4 (Sphingosine 1-phosphate receptor 4): listed by NicheNet v1; predicted
104. S1pr5 (Sphingosine 1-phosphate receptor 5): listed by NicheNet v1; predicted
105. Sstr1 (Somatostatin receptor type 1): listed by NicheNet v1; predicted
106. Sstr2 (Somatostatin receptor type 2): listed by NicheNet v1; predicted
107. Sstr3 (Somatostatin receptor type 3): listed by NicheNet v1; predicted
108. Sstr4 (Somatostatin receptor type 4): listed by NicheNet v1; predicted
109. Sstr5 (Somatostatin receptor type 5): listed by NicheNet v1; predicted
110. Sucnr1 (Succinate receptor 1): listed by NicheNet v1; predicted
111. Tas2r108: listed by NicheNet v1; predicted
112. Tas2r114 (Taste receptor type 2 member 114): listed by NicheNet v1; predicted
113. Tas2r118: listed by NicheNet v1; predicted
114. Tas2r119 (Taste receptor type 2 member 119): listed by NicheNet v1; predicted
115. Tas2r120 (Taste receptor type 2 member 120): listed by NicheNet v1; predicted
116. Tas2r121: listed by NicheNet v1; predicted
117. Tas2r126: listed by NicheNet v1; predicted
118. Tas2r130: listed by NicheNet v1; predicted
119. Tas2r135 (Taste receptor type 2 member 135): listed by NicheNet v1; predicted
120. Tas2r136 (Taste receptor type 2 member 136): listed by NicheNet v1; predicted
121. Tas2r137: listed by NicheNet v1; predicted
122. Tas2r138: listed by NicheNet v1; predicted
123. Tas2r139: listed by NicheNet v1; predicted
124. Tas2r140 (Taste receptor type 2 member 140): listed by NicheNet v1; predicted
125. Tas2r144: listed by NicheNet v1; predicted